ASAP3 (Homo sapiens): relations recorded in PhosphoSitePlus

ASAP3 has its phosphorylation controlled by EGFR [PMID 23776207]; STK26 [PMID 28808054].